Curated chemical-gene interactions, Comparative Toxicogenomics Database
Organism: Homo sapiens

The compound results in increased expression of mRNA:
- ACOX1, CPT1A, PPARA (PMID 30611848)
- HTR1A, TRPV2 (PMID 27530354)
- BHLHE41 (PMID 25242400)
- PPARG (PMID 28853159)

The compound results in decreased expression of mRNA:
- FOS, TRPM8 (PMID 27530354)
- ID1, PTGS2 (PMID 25242400)

The compound results in increased activity of protein:
- TRPA1, TRPV1 (PMID 31096838)

The compound results in decreased expression of protein:
- PPARG (PMID 28853159)

Interactions in context:
- the compound binds to and results in increased activity of PPARA protein (PMID 30611848)
- the compound binds to and results in increased activity of PPARG protein (PMID 30611848)
- the compound inhibits the reaction [GW 501516 results in increased expression of PTGS2 mRNA] (PMID 32238697)
- the compound promotes the reaction [GSK0660 results in decreased expression of PTGS2 mRNA] (PMID 32238697)
- [the compound results in increased activity of TRPV1 protein] which results in increased uptake of Calcium (PMID 31096838)
- [the compound results in increased activity of TRPV2 protein] which results in increased uptake of Calcium (PMID 31096838)

Effects on cell and tissue processes:
- [the compound results in increased activity of TRPA1 protein] which results in increased calcium ion import, in HEK293 Cells (PMID 31096838)
- [[the compound results in increased activity of TRPA1 protein] which results in increased calcium ion import] which results in increased uptake of Calcium, in HEK293 Cells (PMID 31096838)
- [the compound results in increased activity of TRPV1 protein] which results in increased calcium ion import, in HEK293 Cells (PMID 31096838)
- [[the compound results in increased activity of TRPV1 protein] which results in increased calcium ion import] which results in increased uptake of Calcium, in HEK293 Cells (PMID 31096838)
- the compound results in decreased cellular metabolic process, in Breast, Cell Line, Tumor (PMID 27530354)
- the compound results in decreased cellular response to amyloid-beta, in Neurons, Cell Line, Tumor (PMID 31104297)
- the compound results in increased negative regulation of DNA-binding transcription factor activity, in Mammary Glands, Human, Cell Line, Tumor (PMID 30496661)
- the compound inhibits the reaction [GW 501516 results in decreased stress fiber assembly], in Breast, Cell Line, Tumor (PMID 32238697)
- the compound results in decreased viral process, in HEK293 Cells (PMID 35007072)

Compound: cannabidiolic acid (MeSH C006884)
